MNXR205450: reaction in the MetaNetX namespace

Reaction: (5Z,8Z,11Z,14Z,17Z)-eicosapentaenoyl-CoA (MNXM1105681) + (S)-carnitine (MNXM1105736) = Timnodonyl carnitine (MNXM1560778) + CoA (MNXM727276)
Mass and charge balanced.
Compounds:
- (5Z,8Z,11Z,14Z,17Z)-eicosapentaenoyl-CoA (MNXM1105681; chebi:73862), C41H60N7O17P3S, charge -4, SMILES CC/C=C\C/C=C\C/C=C\C/C=C\C/C=C\CCCC(=O)SCCNC(=O)CCNC(=O)[C@H](O)C(C)(C)COP(=O)([O-])OP(=O)([O-])OC[C@H]1O[C@@H](N2C=NC3=C2N=CN=C3N)[C@H](O)[C@@H]1OP(=O)([O-])[O-]
- (S)-carnitine (MNXM1105736; chebi:11060), C7H15NO3, charge 0, SMILES C[N+](C)(C)C[C@@H](O)CC(=O)[O-]
- Timnodonyl carnitine (MNXM1560778; vmhM:tmndnccrn), C27H43NO4, charge 0, SMILES CC/C=C\C/C=C\C/C=C\C/C=C\C/C=C\CCCC(=O)O[C@H](CC(=O)[O-])C[N+](C)(C)C
- CoA (MNXM727276; chebi:57287), C21H32N7O16P3S, charge -4, SMILES CC(C)(COP(=O)([O-])OP(=O)([O-])OC[C@H]1O[C@@H](N2C=NC3=C2N=CN=C3N)[C@H](O)[C@@H]1OP(=O)([O-])[O-])[C@@H](O)C(=O)NCCC(=O)NCCS

The same reaction in each source database:
- VMH HMR_2866: L-Carnitine + timnodonyl coenzyme A => Coenzyme A + Timnodonyl carnitine
- VMH TMNDNCCPT1: L-Carnitine + timnodonyl coenzyme A => Coenzyme A + Timnodonyl carnitine
- VMH TMNDNCCPT2: Coenzyme A + Timnodonyl carnitine => L-Carnitine + timnodonyl coenzyme A
